Organism: Saccharomyces cerevisiae S288C
EC: 2.1.1.228
Location: Cytoplasm (Probable)
General function: Involved in identical protein binding
Specific function: Specifically methylates guanosine-37 in various tRNAs. Not dependent on the nature of the nucleoside 5' of the target nucleoside

## Metabolites
S-Adenosylhomocysteine; S-Adenosylmethionine; S-Adenosyl-L-methionine

## References
PMID 8091229, PMID 11226173, PMID 14562106

Protein: tRNA (guanine-N(1)-)-methyltransferase (TRM5, YHR070W, UniProt P38793); also called M1G-methyltransferase, tRNA [GM37] methyltransferase, tRNA methyltransferase 5